Atp2a2 (MGI:MGI:88110)
GO-CAM causal activity model. Organism: Mus musculus.

Annotated activities:
- Atp2a2 has P-type calcium transporter activity; occurs in heart [direct assay: PMID 9887021]
- Atp2a2 has P-type calcium transporter activity [direct assay: PMID 12756243]
- Atp2a2 has P-type calcium transporter activity; occurs in cardiac muscle cell; occurs in cellular_component; part of calcium ion transmembrane transport [mutant phenotype: PMID 31819041]
- Atp2a2 has P-type calcium transporter activity; part of calcium ion import into sarcoplasmic reticulum [mutant phenotype: PMID 29475982]
- Atp2a2 has lncRNA binding; input Zfas1 [physical interaction: PMID 29475982]
- Atp2a2 acts causally upstream of or within T-tubule organization [mutant phenotype: PMID 22355118]
- Atp2a2 acts causally upstream of or within intracellular calcium ion homeostasis (occurs in hippocampus) [mutant phenotype: PMID 21106823]
- Atp2a2 acts causally upstream of or within regulation of the force of heart contraction [genetic interaction: PMID 10555147]
- Atp2a2 acts causally upstream of or within cardiac muscle hypertrophy in response to stress [direct assay: PMID 24137001]
- Atp2a2 acts causally upstream of or within ER-nucleus signaling pathway [mutant phenotype: PMID 14561754]
- Atp2a2 acts causally upstream of or within transition between fast and slow fiber [direct assay: PMID 18978355]
- Atp2a2 acts causally upstream of or within organelle organization [mutant phenotype: PMID 22355118]
- Atp2a2 acts causally upstream of or within intracellular calcium ion homeostasis (occurs in CNS neuron (sensu Vertebrata); occurs in hippocampus) [mutant phenotype: PMID 12756243]
- Atp2a2 acts causally upstream of or within positive regulation of cardiac muscle cell apoptotic process [direct assay: PMID 31819041]
- Atp2a2 acts causally upstream of or within sarcoplasmic reticulum calcium ion transport [mutant phenotype: PMID 22355118]
- Atp2a2 acts causally upstream of or within regulation of calcium ion-dependent exocytosis of neurotransmitter (occurs in hippocampus) [mutant phenotype: PMID 21106823]
- Atp2a2 acts causally upstream of or within negative regulation of heart contraction [genetic interaction: PMID 10555147]
- Atp2a2 acts causally upstream of or within intracellular calcium ion homeostasis (occurs in hippocampus; occurs in CNS neuron (sensu Vertebrata)) [genetic interaction: PMID 12756243]
- Atp2a2 acts causally upstream of or within positive regulation of endoplasmic reticulum calcium ion concentration [mutant phenotype: PMID 30188326]
- Atp2a2 acts causally upstream of or within regulation of muscle contraction [author statement supported by traceable reference: PMID 11784029]
- Atp2a2 acts causally upstream of or within cellular response to oxidative stress [genetic interaction: PMID 25452428]
- Atp2a2 acts causally upstream of or within intracellular calcium ion homeostasis (occurs in cerebral cortex) [genetic interaction, mutant phenotype: PMID 12756243]
- Atp2a2 acts causally upstream of or within intracellular calcium ion homeostasis (occurs in heart) [direct assay: PMID 9887021]
- Atp2a2 has protein binding; input Pdia3 [physical interaction: PMID 23395171]
- Atp2a2 has protein binding; input Tmem64 [physical interaction: PMID 23395171]
- Atp2a2 has protein binding; input Mrln [physical interaction: PMID 25640239]
- Atp2a2 has protein binding; input Pln; occurs in heart [physical interaction: PMID 15201433]
- Atp2a2 has protein binding; input Atp2b1 [physical interaction: PMID 16352659]
Other statements:
- Atp2a2 (located in endoplasmic reticulum) [direct assay: PMID 23395171]
- Atp2a2 (located in membrane (part of brain)) [direct assay: PMID 16407245]
- Atp2a2 (located in membrane) [sequence orthology: PMID 22375059]
- Atp2a2 (located in ribbon synapse) [direct assay: PMID 19932743]
- Atp2a2 (located in sarcoplasmic reticulum (part of heart; part of cardiac muscle cell)) [direct assay: PMID 9038922]
- Atp2a2 (located in sarcoplasmic reticulum) [direct assay: PMID 22355118]
- Atp2a2 (located in sarcoplasmic reticulum) [direct assay: PMID 29475982]